PRCP: pathway-derived functional interactions
Reactome functional interaction network. Organism: Homo sapiens.

- PRCP acts on [catalysis] C1QBP, KLKB1, KNG1.